Organism: Bacillus cereus (strain G9842)

Sub-pathway: L-glutamate 5-semialdehyde from L-glutamate
Step 1 of 2: Glutamate 5-kinase, gene proB (BCG9842_B2251), UniProt B7ILK2, EC 2.7.2.11
  L-glutamate + ATP = L-glutamyl 5-phosphate + ADP [RHEA:14877]
  Location: Cytoplasm
  Function: Catalyzes the transfer of a phosphate group to glutamate to form L-glutamate 5-phosphate.
  Evidence for the pathway: by sequence model
Step 2 of 2: Gamma-glutamyl phosphate reductase, gene proA (BCG9842_B2252), UniProt B7ILK1, EC 1.2.1.41
  L-glutamate 5-semialdehyde + phosphate + NADP(+) = L-glutamyl 5-phosphate + NADPH + H(+) [RHEA:19541]
  Location: Cytoplasm
  Function: Catalyzes the NADPH-dependent reduction of L-glutamate 5-phosphate into L-glutamate 5-semialdehyde and phosphate. The product spontaneously undergoes cyclization to form 1-pyrroline-5-carboxylate.
  Evidence for the pathway: by sequence model

Pathway: L-proline biosynthesis (amino-acid biosynthesis) in Bacillus cereus (strain G9842).
